Curated chemical-gene interactions, Comparative Toxicogenomics Database
Organism: Rattus norvegicus

The compound analog affects the expression of mRNA:
- Calcr, Col1a2, Postn, Runx2, Sp7, Sparc (PMID 24098073)

Effects on cell and tissue processes:
- [Isoproterenol affects glycoside metabolic process] which results in decreased abundance of the compound, in Heart (PMID 32924446)

Compound: Glucosides (MeSH D005960)
